Organism: Homo sapiens
Source: CORUM
Cell line: COS-7 cells; HEK293A cells
Purification: bioluminescence resonance energy transfer; immunostaining
Reference: PMID 35256936

Subunits (2):
- GCGR (glucagon receptor): Glucagon receptor
- RAMP3 (receptor activity modifying protein 3): Receptor activity-modifying protein 3

Complex: GCGR-RAMP3 complex
Receptor activity-modulating proteins (RAMPs) are accessory molecules that form complexes with specific G protein-coupled receptors (GPCRs) and modulate their functions. RAMPs modulate both G protein dependent and independent signal transduction among the glucagon receptor family members in a receptor-specific manner (PMID: 35256936).
Functions: G-protein alpha-subunit binding; G protein-coupled receptor signaling pathway; cAMP-mediated signaling; arrestin family protein binding
